thiosulfate disproportionation II (cytochrome) (MetaCyc pathway; reactions matched in BKMS-react)

- thiosulfate reductase (cytochrome) (EC 1.8.2.5): sulfite + hydrogen sulfide + oxidized type I cytochrome c3 = thiosulfate + reduced type I cytochrome c3 + H+
   note: natural substrates, generic, protein
   ids: MetaCyc RXN-8339
Gene names in square brackets are Swiss-Prot proteins with that EC number.